Organism: Actinobacillus pleuropneumoniae serotype 3 (strain JL03)

Sub-pathway: glycine from L-serine
Step 1 of 1: Serine hydroxymethyltransferase, gene glyA (APJL_0212), UniProt B0BSL4, EC 2.1.2.1
  (6R)-5,10-methylene-5,6,7,8-tetrahydrofolate + glycine + H2O = (6S)-5,6,7,8-tetrahydrofolate + L-serine [RHEA:15481]
  Cofactors: pyridoxal 5'-phosphate
  Location: Cytoplasm
  Function: Catalyzes the reversible interconversion of serine and glycine with tetrahydrofolate (THF) serving as the one-carbon carrier. This reaction serves as the major source of one-carbon groups required for the biosynthesis of purines, thymidylate, methionine, and other important biomolecules. Also exhibits THF-independent aldolase activity toward beta-hydroxyamino acids, producing glycine and aldehydes, via a retro-aldol mechanism.
  Evidence for the pathway: by sequence model

Pathway: glycine biosynthesis (amino-acid biosynthesis) in Actinobacillus pleuropneumoniae serotype 3 (strain JL03).
